Targets of SPT10 (part 2 of 3)
Saccharomyces cerevisiae S288C, Saccharomyces Genome Database

Regulator gene: YJL127C, Spt10p

- YFL067W, uncharacterized protein: microarray RNA expression level
- PES4 (YFR023W), Pes4p: microarray RNA expression level
- ULI1 (YFR026C), Uli1p: microarray RNA expression level
- MET10 (YFR030W), sulfite reductase subunit alpha: microarray RNA expression level
- RRT5 (YFR032C), Rrt5p: microarray RNA expression level
- RPL29 (YFR032C-A), 60S ribosomal protein eL29 RPL29: microarray RNA expression level
- IRC5 (YFR038W), putative ATPase: microarray RNA expression level
- YFR057W, uncharacterized protein: microarray RNA expression level
- BRP1 (YGL007W), Brp1p: microarray RNA expression level
- BIL2 (YGL015C), Bil2p: microarray RNA expression level
- YGL024W: microarray RNA expression level
- RPL30 (YGL030W), 60S ribosomal protein eL30 RPL30: microarray RNA expression level
- RPL24A (YGL031C), 60S ribosomal protein eL24 RPL24A: microarray RNA expression level
- RIM8 (YGL045W), Rim8p: microarray RNA expression level
- MRH4 (YGL064C), ATP-dependent RNA helicase: microarray RNA expression level
- YGL074C: microarray RNA expression level
- RPL7A (YGL076C), 60S ribosomal protein uL30 RPL7A: microarray RNA expression level
- YGL081W, uncharacterized protein: microarray RNA expression level
- SPC105 (YGL093W), kinetochore-microtubule binding complex subunit SPC105: microarray RNA expression level
- YGL102C: microarray RNA expression level
- RPL28 (YGL103W), 60S ribosomal protein uL15 RPL28: microarray RNA expression level
- VPS73 (YGL104C), putative sugar transporter: microarray RNA expression level
- GPG1 (YGL121C), Gpg1p: microarray RNA expression level
- RPS2 (YGL123W), 40S ribosomal protein uS5 RPS2: microarray RNA expression level
- CEG1 (YGL130W), mRNA guanylyltransferase: microarray RNA expression level
- SNT2 (YGL131C), DNA-binding E3 ubiquitin-protein ligase SNT2: microarray RNA expression level
- RPL1B (YGL135W), 60S ribosomal protein uL1 RPL1B: microarray RNA expression level
- GPI10 (YGL142C), putative glycosylphosphatidylinositol-alpha 1,2 mannosyltransferase: microarray RNA expression level
- YGL149W, uncharacterized protein: microarray RNA expression level
- YGL152C: microarray RNA expression level
- RCK1 (YGL158W), putative serine/threonine protein kinase RCK1: microarray RNA expression level
- RAD54 (YGL163C), DNA-dependent ATPase RAD54: microarray RNA expression level
- HUR1 (YGL168W), Hur1p: microarray RNA expression level
- SPO74 (YGL170C), Spo74p: microarray RNA expression level
- SAE2 (YGL175C), ssDNA endodeoxyribonuclease SAE2: microarray RNA expression level
- YGL176C, uncharacterized protein: microarray RNA expression level
- YGL182C: microarray RNA expression level
- POX1 (YGL205W), acyl-CoA oxidase: microarray RNA expression level
- VAM7 (YGL212W), Vam7p: microarray RNA expression level
- YGL218W: microarray RNA expression level
- YGL235W, uncharacterized protein: microarray RNA expression level
- MTO1 (YGL236C), tRNA modification protein MTO1: microarray RNA expression level
- HAP2 (YGL237C), transcription activator HAP2: microarray RNA expression level
- HXK2 (YGL253W), hexokinase 2: microarray RNA expression level
- ADH4 (YGL256W), alcohol dehydrogenase ADH4: microarray RNA expression level
- VEL1 (YGL258W), Vel1p: microarray RNA expression level
- YPS5 (YGL259W), Yps5p: microarray RNA expression level
- YGL260W, uncharacterized protein: microarray RNA expression level
- YGL262W, uncharacterized protein: microarray RNA expression level
- COS12 (YGL263W), Cos12p: microarray RNA expression level
- EFM5 (YGR001C), protein-lysine N-methyltransferase: microarray RNA expression level
- UGA1 (YGR019W), 4-aminobutyrate transaminase: microarray RNA expression level
- YGR025W, uncharacterized protein: microarray RNA expression level
- RPS25A (YGR027C), 40S ribosomal protein eS25 RPS25A: microarray RNA expression level
- YGR027W-A, gag protein: microarray RNA expression level
- YGR027W-B, gag-pol fusion protein: microarray RNA expression level
- GSC2 (YGR032W), 1,3-beta-glucan synthase GSC2: microarray RNA expression level
- RPL26B (YGR034W), 60S ribosomal protein uL24 RPL26B: microarray RNA expression level
- YGR038C-A, gag protein: microarray RNA expression level
- NQM1 (YGR043C), sedoheptulose-7-phosphate:D-glyceraldehyde-3-phosphate transaldolase NQM1: microarray RNA expression level
- YGR051C: microarray RNA expression level
- GID10 (YGR066C), Gid10p: microarray RNA expression level
- RPL11B (YGR085C), 60S ribosomal protein uL5 RPL11B: microarray RNA expression level
- PDC6 (YGR087C), indolepyruvate decarboxylase 6: microarray RNA expression level
- GTF1 (YGR102C), glutamyl-tRNA(Gln) amidotransferase subunit F: microarray RNA expression level
- YGR107W: microarray RNA expression level
- CLB1 (YGR108W), B-type cyclin CLB1: microarray RNA expression level
- YGR115C: microarray RNA expression level
- RPS23A (YGR118W), 40S ribosomal protein uS12 RPS23A: microarray RNA expression level
- PPT1 (YGR123C), protein serine/threonine phosphatase: microarray RNA expression level
- PEX4 (YGR133W), E2 ubiquitin-protein ligase peroxin 4: microarray RNA expression level
- THI4 (YGR144W), thiamine thiazole synthase: microarray RNA expression level
- RPL24B (YGR148C), 60S ribosomal protein eL24 RPL24B: microarray RNA expression level
- CYS4 (YGR155W), cystathionine beta-synthase CYS4: microarray RNA expression level
- PTI1 (YGR156W), cleavage polyadenylation factor subunit PTI1: microarray RNA expression level
- NSR1 (YGR159C), Nsr1p: microarray RNA expression level
- YGR160W: microarray RNA expression level
- YGR161C-C, gag protein: microarray RNA expression level
- YGR161C-D, gag-pol fusion protein: microarray RNA expression level
- YGR161W-A, gag protein: microarray RNA expression level
- YGR161W-B, gag-pol fusion protein: microarray RNA expression level
- TYS1 (YGR185C), tyrosine--tRNA ligase TYS1: microarray RNA expression level
- HGH1 (YGR187C), Hgh1p: microarray RNA expression level
- YGR201C, uncharacterized protein: microarray RNA expression level
- ADE3 (YGR204W), trifunctional formate-tetrahydrofolate ligase/methenyltetrahydrofolate cyclohydrolase/methylenetetrahydrofolate dehydrogenase ADE3: microarray RNA expression level
- RPS0A (YGR214W), 40S ribosomal protein uS2 RPS0A: microarray RNA expression level
- TOS2 (YGR221C), Tos2p: microarray RNA expression level
- PET54 (YGR222W), Pet54p: microarray RNA expression level
- YGR226C: microarray RNA expression level
- YHB1 (YGR234W), flavohemoglobin: microarray RNA expression level
- SPG1 (YGR236C), Spg1p: microarray RNA expression level
- GND2 (YGR256W), phosphogluconate dehydrogenase (decarboxylating) GND2: microarray RNA expression level
- YGR259C: microarray RNA expression level
- MES1 (YGR264C), methionine--tRNA ligase MES1: microarray RNA expression level
- YGR265W: microarray RNA expression level
- YGR269W: microarray RNA expression level
- MAL11 (YGR289C), alpha-glucoside permease: microarray RNA expression level
- YGR291C: microarray RNA expression level
- YGR293C: microarray RNA expression level
- PAU12 (YGR294W), seripauperin PAU12: microarray RNA expression level
- RPL14B (YHL001W), 60S ribosomal protein eL14 RPL14B: microarray RNA expression level
- YHL005C, uncharacterized protein: microarray RNA expression level
- YHL006W-A: microarray RNA expression level
- YHL012W, UTP--glucose-1-phosphate uridylyltransferase: microarray RNA expression level
- RPS20 (YHL015W), 40S ribosomal protein uS10 RPS20: microarray RNA expression level
- APM2 (YHL019C), Apm2p: microarray RNA expression level
- SPO11 (YHL022C), DNA topoisomerase (ATP-hydrolyzing): microarray RNA expression level
- RIM4 (YHL024W), Rim4p: microarray RNA expression level
- GUT1 (YHL032C), glycerol kinase: microarray RNA expression level
- RPL8A (YHL033C), 60S ribosomal protein eL8 RPL8A: microarray RNA expression level
- VMR1 (YHL035C), putative ATP-binding cassette multidrug transporter VMR1: microarray RNA expression level
- YHL037C, uncharacterized protein: microarray RNA expression level
- ARN1 (YHL040C), siderophore transporter: microarray RNA expression level
- YHL041W, uncharacterized protein: microarray RNA expression level
- DFP4 (YHL044W), DUP240 family protein: microarray RNA expression level
- PAU13 (YHL046C), seripauperin PAU13: microarray RNA expression level
- ARN2 (YHL047C), siderophore transporter: microarray RNA expression level
- COS8 (YHL048W), Cos8p: microarray RNA expression level
- TIM10 (YHR005C-A), protein transporter TIM10: microarray RNA expression level
- RPL27A (YHR010W), 60S ribosomal protein eL27 RPL27A: microarray RNA expression level
- MIP6 (YHR015W), Mip6p: microarray RNA expression level
- YHR020W, proline--tRNA ligase: microarray RNA expression level
- DOG1 (YHR044C), 2-deoxyglucose-6-phosphatase: microarray RNA expression level
- AAP1 (YHR047C), arginine/alanine aminopeptidase: microarray RNA expression level
- YHR056W-A: microarray RNA expression level
- GAR1 (YHR089C), H/ACA snoRNP pseudouridylase subunit GAR1: microarray RNA expression level
- TRR2 (YHR106W), thioredoxin-disulfide reductase TRR2: microarray RNA expression level
- YHR112C, putative cystathionine beta-lyase: microarray RNA expression level
- COX23 (YHR116W), Cox23p: microarray RNA expression level
- EPT1 (YHR123W), bifunctional diacylglycerol cholinephosphotransferase/ethanolaminephosphotransferase: microarray RNA expression level
- ANS1 (YHR126C), Ans1p: microarray RNA expression level
- YHR131W-A: microarray RNA expression level
- SPL2 (YHR136C), Spl2p: microarray RNA expression level
- YHR139C-A, uncharacterized protein: microarray RNA expression level
- RPL42B (YHR141C), 60S ribosomal protein eL42 RPL42B: microarray RNA expression level
- YHR145C: microarray RNA expression level
- TDA11 (YHR159W), Tda11p: microarray RNA expression level
- PEX18 (YHR160C), Pex18p: microarray RNA expression level
- MPC2 (YHR162W), mitochondrial pyruvate carrier: microarray RNA expression level
- MTG2 (YHR168W), putative GTPase MTG2: microarray RNA expression level
- FMO1 (YHR176W), N,N-dimethylaniline monooxygenase: microarray RNA expression level
- STB5 (YHR178W), Stb5p: microarray RNA expression level
- RGD3 (YHR182W), Rgd3p: microarray RNA expression level
- RPS4B (YHR203C), 40S ribosomal protein eS4 RPS4B: microarray RNA expression level
- YHR213W-A, uncharacterized protein: microarray RNA expression level
- YHR214C-B, gag-pol fusion protein: microarray RNA expression level
- YHR214C-C, gag protein: microarray RNA expression level
- YHR214W, uncharacterized protein: microarray RNA expression level
- PHO12 (YHR215W), acid phosphatase PHO12: microarray RNA expression level
- IMD2 (YHR216W), IMP dehydrogenase IMD2: microarray RNA expression level
- PDR11 (YIL013C), ATP-binding cassette multidrug transporter PDR11: microarray RNA expression level
- RPL2B (YIL018W), 60S ribosomal protein uL2 RPL2B: microarray RNA expression level
- IRR1 (YIL026C), cohesin subunit IRR1: microarray RNA expression level
- CKA1 (YIL035C), casein kinase 2 catalytic subunit CKA1: microarray RNA expression level
- PRM2 (YIL037C), pheromone-regulated protein PRM2: microarray RNA expression level
- SYG1 (YIL047C), Syg1p: microarray RNA expression level
- MMF1 (YIL051C), isoleucine biosynthesis protein MMF1: microarray RNA expression level
- GPP1 (YIL053W), glycerol-1-phosphatase GPP1: microarray RNA expression level
- YIL054W, uncharacterized protein: microarray RNA expression level
- VHR1 (YIL056W), Vhr1p: microarray RNA expression level
- RGI2 (YIL057C), Rgi2p: microarray RNA expression level
- YIL059C, uncharacterized protein: microarray RNA expression level
- YIL060W, uncharacterized protein: microarray RNA expression level
- RNR3 (YIL066C), ribonucleotide-diphosphate reductase subunit RNR3: microarray RNA expression level
- YIL066W-A: microarray RNA expression level
- YIL067C, uncharacterized protein: microarray RNA expression level
- RPS24B (YIL069C), 40S ribosomal protein eS24 RPS24B: microarray RNA expression level
- YIL100W: microarray RNA expression level
- YIL102C, uncharacterized protein: microarray RNA expression level
- HIS5 (YIL116W), histidinol-phosphate transaminase: microarray RNA expression level
- RPI1 (YIL119C), Rpi1p: microarray RNA expression level
- RPL16A (YIL133C), 60S ribosomal protein uL13 RPL16A: microarray RNA expression level
- RPL40A (YIL148W), ubiquitin-60S ribosomal protein eL40 RPL40A fusion protein: microarray RNA expression level
- RRD1 (YIL153W), peptidylprolyl isomerase RRD1: microarray RNA expression level
- AIM20 (YIL158W), Aim20p: microarray RNA expression level
- POT1 (YIL160C), acetyl-CoA C-acyltransferase: microarray RNA expression level
- SUC2 (YIL162W), beta-fructofuranosidase SUC2: microarray RNA expression level
- NIT1 (YIL164C), Nit1p: microarray RNA expression level
- YIL165C, uncharacterized protein: microarray RNA expression level
- SOA1 (YIL166C), Soa1p: microarray RNA expression level
- SDL1 (YIL167W), pseudo: microarray RNA expression level
- CSS1 (YIL169C), Css1p: microarray RNA expression level
- YIL175W, pseudo: microarray RNA expression level
- PAU14 (YIL176C), seripauperin PAU14: microarray RNA expression level
- EGH1 (YIR007W), hydrolase: microarray RNA expression level
- FLO11 (YIR019C), Flo11p: microarray RNA expression level
- YIR020W-A: microarray RNA expression level
- DAL1 (YIR027C), allantoinase: microarray RNA expression level
- DAL4 (YIR028W), allantoin permease: microarray RNA expression level
- GTT1 (YIR038C), bifunctional glutathione transferase/peroxidase: microarray RNA expression level
- YPS6 (YIR039C), aspartyl protease: microarray RNA expression level
- PAU15 (YIR041W), seripauperin PAU15: microarray RNA expression level
- YIR042C, uncharacterized protein: microarray RNA expression level
- YIR043C, pseudo: microarray RNA expression level
- MAD3 (YJL013C), Mad3p: microarray RNA expression level
- YJL022W: microarray RNA expression level
- PET130 (YJL023C), Pet130p: microarray RNA expression level
- RRN7 (YJL025W), Rrn7p: microarray RNA expression level
- YJL027C, uncharacterized protein: microarray RNA expression level
- IRC18 (YJL037W), Irc18p: microarray RNA expression level
- LOH1 (YJL038C), Loh1p: microarray RNA expression level
- YJL043W, uncharacterized protein: microarray RNA expression level
- SDH9 (YJL045W), succinate dehydrogenase SDH9: microarray RNA expression level
- ARG2 (YJL071W), acetyl-CoA:L-glutamate N-acetyltransferase: microarray RNA expression level
- YJL086C: microarray RNA expression level
- SIP4 (YJL089W), Sip4p: microarray RNA expression level
- BCK1 (YJL095W), mitogen-activated protein kinase kinase kinase BCK1: microarray RNA expression level
- PHS1 (YJL097W), enoyl-CoA hydratase PHS1: microarray RNA expression level
- CHS6 (YJL099W), Chs6p: microarray RNA expression level
- LSB6 (YJL100W), 1-phosphatidylinositol 4-kinase LSB6: microarray RNA expression level
- NCA3 (YJL116C), SUN family protein NCA3: microarray RNA expression level
- YJL119C: microarray RNA expression level
- SPT10 (YJL127C), Spt10p: microarray RNA expression level
- LCB3 (YJL134W), sphinganine kinase LCB3: microarray RNA expression level
- RPS21B (YJL136C), 40S ribosomal protein eS21 RPS21B: microarray RNA expression level
- YJL150W: microarray RNA expression level
- SET2 (YJL168C), histone methyltransferase SET2: microarray RNA expression level
- YJL169W: microarray RNA expression level
- YJL175W: microarray RNA expression level
- RPL17B (YJL177W), 60S ribosomal protein uL22 RPL17B: microarray RNA expression level
- YJL182C: microarray RNA expression level
- YJL195C: microarray RNA expression level
- YJL202C: microarray RNA expression level
- NCE101 (YJL205C), Nce101p: microarray RNA expression level
- YJL213W, uncharacterized protein: microarray RNA expression level
- HXT9 (YJL219W), hexose transporter HXT9: microarray RNA expression level
- YJL220W: microarray RNA expression level
- IMA4 (YJL221C), oligo-1,6-glucosidase IMA4: microarray RNA expression level
- VTH2 (YJL222W), signal sequence-binding protein: microarray RNA expression level
- PAU1 (YJL223C), seripauperin PAU1: microarray RNA expression level
- MRX12 (YJR003C), Mrx12p: microarray RNA expression level
- SAG1 (YJR004C), Sag1p: microarray RNA expression level
- SPC1 (YJR010C-A), signal peptidase complex subunit SPC1: microarray RNA expression level
- MDE1 (YJR024C), methylthioribulose 1-phosphate dehydratase MDE1: microarray RNA expression level
- YJR026W, gag protein: microarray RNA expression level
- YJR027W, gag-pol fusion protein: microarray RNA expression level
- YJR028W, gag protein: microarray RNA expression level
- YJR029W, gag-pol fusion protein: microarray RNA expression level
- RBH2 (YJR030C), Rbh2p: microarray RNA expression level
- URB2 (YJR041C), ribosome biogenesis protein URB2: microarray RNA expression level
- ANB1 (YJR047C), translation elongation factor eIF-5A: microarray RNA expression level
- HIT1 (YJR055W), Hit1p: microarray RNA expression level
- MNN14 (YJR061W), Mnn14p: microarray RNA expression level
- LIA1 (YJR070C), deoxyhypusine monooxygenase: microarray RNA expression level
- BNA2 (YJR078W), dioxygenase BNA2: microarray RNA expression level
- YJR079W, uncharacterized protein: microarray RNA expression level
- YJR087W: microarray RNA expression level
- RPL43B (YJR094W-A), 60S ribosomal protein eL43 RPL43B: microarray RNA expression level
- YJR096W, aldo-keto reductase superfamily protein: microarray RNA expression level
- YJR114W: microarray RNA expression level
- RPS5 (YJR123W), 40S ribosomal protein uS7 RPS5: microarray RNA expression level
- YJR128W, uncharacterized protein: microarray RNA expression level
- RPS4A (YJR145C), 40S ribosomal protein eS4 RPS4A: microarray RNA expression level
- YJR149W, putative nitronate monooxygenase: microarray RNA expression level
- DAN1 (YJR150C), Dan1p: microarray RNA expression level
- PGU1 (YJR153W), endo-polygalacturonase: microarray RNA expression level
- AAD10 (YJR155W), putative aryl-alcohol dehydrogenase: microarray RNA expression level
- THI11 (YJR156C), 4-amino-5-hydroxymethyl-2-methylpyrimidine phosphate synthase: microarray RNA expression level
- YJR157W: microarray RNA expression level
- HXT16 (YJR158W), hexose transporter HXT16: microarray RNA expression level
- SOR1 (YJR159W), L-iditol 2-dehydrogenase SOR1: microarray RNA expression level
- MPH3 (YJR160C), alpha-glucoside permease: microarray RNA expression level
- COS5 (YJR161C), Cos5p: microarray RNA expression level
- RPL14A (YKL006W), 60S ribosomal protein eL14 RPL14A: microarray RNA expression level
- MRT4 (YKL009W), ribosome assembly factor MRT4: microarray RNA expression level
- GPX1 (YKL026C), glutathione peroxidase GPX1: microarray RNA expression level
- YKL031W: microarray RNA expression level
- YKL036C: microarray RNA expression level
- AIM26 (YKL037W), Aim26p: microarray RNA expression level
- RGT1 (YKL038W), Rgt1p: microarray RNA expression level
- SFK1 (YKL051W), Sfk1p: microarray RNA expression level
- TMA19 (YKL056C), Tma19p: microarray RNA expression level
- BLI1 (YKL061W), Bli1p: microarray RNA expression level
- YKL070W, uncharacterized protein: microarray RNA expression level
- OSI1 (YKL071W), Osi1p: microarray RNA expression level
- TEF4 (YKL081W), translation elongation factor EF1B gamma: microarray RNA expression level
- SRX1 (YKL086W), sulfiredoxin: microarray RNA expression level
- CWP1 (YKL096W), Cwp1p: microarray RNA expression level
- YKL102C, uncharacterized protein: microarray RNA expression level
- APE1 (YKL103C), metalloaminopeptidase APE1: microarray RNA expression level
- YKL107W, putative short-chain dehydrogenase/reductase: microarray RNA expression level
- SLD2 (YKL108W), Sld2p: microarray RNA expression level
- YKL111C: microarray RNA expression level
- YKL118W: microarray RNA expression level
- YKL147C: microarray RNA expression level
- PIR3 (YKL163W), beta-1,3-glucan linked protein: microarray RNA expression level
- RPL17A (YKL180W), 60S ribosomal protein uL22 RPL17A: microarray RNA expression level
- SPE1 (YKL184W), ornithine decarboxylase SPE1: microarray RNA expression level
- STE6 (YKL209C), ATP-binding cassette a-factor transporter STE6: microarray RNA expression level
- SAC1 (YKL212W), phosphatidylinositol-3-phosphatase SAC1: microarray RNA expression level
- URA1 (YKL216W), dihydroorotate dehydrogenase: microarray RNA expression level
- JEN1 (YKL217W), monocarboxylate/H+ symporter: microarray RNA expression level
- FRE2 (YKL220C), ferric/cupric-chelate reductase: microarray RNA expression level
- YKL223W: microarray RNA expression level
- OSH6 (YKR003W), oxysterol-binding protein OSH6: microarray RNA expression level
- FOX2 (YKR009C), bifunctional hydroxyacyl-CoA dehydrogenase/enoyl-CoA hydratase FOX2: microarray RNA expression level
- YKR012C: microarray RNA expression level
- PRY2 (YKR013W), sterol-binding protein: microarray RNA expression level
- YKR033C: microarray RNA expression level
- DAL80 (YKR034W), Dal80p: microarray RNA expression level
- UIP5 (YKR044W), Uip5p: microarray RNA expression level
- TRK2 (YKR050W), Trk2p: microarray RNA expression level
- DYN1 (YKR054C), dynein heavy chain: microarray RNA expression level
- RPS21A (YKR057W), 40S ribosomal protein eS21 RPS21A: microarray RNA expression level
- MTD1 (YKR080W), methylenetetrahydrofolate dehydrogenase (NAD(+)): microarray RNA expression level
- SRP40 (YKR092C), Srp40p: microarray RNA expression level
- PCK1 (YKR097W), phosphoenolpyruvate carboxykinase PCK1: microarray RNA expression level
- FLO10 (YKR102W), Flo10p: microarray RNA expression level
- NFT1 (YKR103W), putative multidrug transporter NFT1: microarray RNA expression level
- YKR104W, uncharacterized protein: microarray RNA expression level
- GEX2 (YKR106W), glutathione exchanger: microarray RNA expression level
- SPO75 (YLL005C), Spo75p: microarray RNA expression level
- YLL017W, pseudo: microarray RNA expression level
- PAU17 (YLL025W), seripauperin PAU17: microarray RNA expression level
- RRT7 (YLL030C), Rrt7p: microarray RNA expression level
- YLL037W: microarray RNA expression level
- YLL044W: microarray RNA expression level
- RPL8B (YLL045C), 60S ribosomal protein eL8 RPL8B: microarray RNA expression level
- YLL047W: microarray RNA expression level
- YCT1 (YLL055W), Yct1p: microarray RNA expression level
- YLL056C, uncharacterized protein: microarray RNA expression level
- JLP1 (YLL057C), sulfonate dioxygenase: microarray RNA expression level
- GTT2 (YLL060C), glutathione transferase GTT2: microarray RNA expression level
- MMP1 (YLL061W), S-methylmethionine permease MMP1: microarray RNA expression level
- MHT1 (YLL062C), S-adenosylmethionine-homocysteine S-methyltransferase MHT1: microarray RNA expression level
- PAU18 (YLL064C), seripauperin PAU18: microarray RNA expression level
- YLL065W: microarray RNA expression level
- THI73 (YLR004C), Thi73p: microarray RNA expression level
- YLR012C, uncharacterized protein: microarray RNA expression level
- RPL15A (YLR029C), 60S ribosomal protein eL15 RPL15A: microarray RNA expression level
- YLR031W, uncharacterized protein: microarray RNA expression level
- RAD5 (YLR032W), DNA helicase RAD5: microarray RNA expression level
- RSC58 (YLR033W), Rsc58p: microarray RNA expression level
- YLR035C-A, gag-pol fusion protein: microarray RNA expression level
- PAU23 (YLR037C), seripauperin PAU23: microarray RNA expression level
- RPS0B (YLR048W), 40S ribosomal protein uS2 RPS0B: microarray RNA expression level
- SPT8 (YLR055C), SAGA complex subunit SPT8: microarray RNA expression level
- SHM2 (YLR058C), glycine hydroxymethyltransferase SHM2: microarray RNA expression level
- FRS1 (YLR060W), phenylalanine--tRNA ligase subunit beta: microarray RNA expression level
- RPL22A (YLR061W), 60S ribosomal protein eL22 RPL22A: microarray RNA expression level
- BUD28 (YLR062C), Dubious open reading frame; unlikely to encode a functional protein, based on available experimental and comparative sequence data; not conserved in closely related Saccharomyces species; 98% of ORF overlaps the verified gene RPL22A; diploid mutant displays a weak budding pattern phenotype in a systematic assay: microarray RNA expression level
- XYL2 (YLR070C), D-xylulose reductase XYL2: microarray RNA expression level
- RPL10 (YLR075W), 60S ribosomal protein uL16 RPL10: microarray RNA expression level
- YLR076C: microarray RNA expression level
- YLR122C, uncharacterized protein: microarray RNA expression level
- YLR126C, putative amidotransferase: microarray RNA expression level
- ZRT2 (YLR130C), low-affinity Zn(2+) transporter ZRT2: microarray RNA expression level
- PDC5 (YLR134W), indolepyruvate decarboxylase 5: microarray RNA expression level
- YLR140W: microarray RNA expression level
- PUT1 (YLR142W), proline dehydrogenase: microarray RNA expression level
- DPH6 (YLR143W), diphthine--ammonia ligase: microarray RNA expression level
- PEP3 (YLR148W), tethering complex subunit PEP3: microarray RNA expression level
- STM1 (YLR150W), Stm1p: microarray RNA expression level
- YLR157C-A, gag protein: microarray RNA expression level
- YLR157C-B, gag-pol fusion protein: microarray RNA expression level
- SHH4 (YLR164W), protein SHH4: microarray RNA expression level
- RPS31 (YLR167W), ubiquitin-40S ribosomal protein eS31 RPS31 fusion protein: microarray RNA expression level
- YLR169W: microarray RNA expression level
- YLR171W: microarray RNA expression level
- DPH5 (YLR172C), diphthine synthase: microarray RNA expression level
- CBF5 (YLR175W), pseudouridine synthase CBF5: microarray RNA expression level
- TFS1 (YLR178C), Tfs1p: microarray RNA expression level
- YLR184W: microarray RNA expression level
- RPL37A (YLR185W), 60S ribosomal protein eL37 RPL37A: microarray RNA expression level
- NOP56 (YLR197W), snoRNP complex protein NOP56: microarray RNA expression level
- YLR198C: microarray RNA expression level
- CRR1 (YLR213C), putative glycosylase: microarray RNA expression level
- FRE1 (YLR214W), ferric/cupric-chelate reductase: microarray RNA expression level
- YLR227W-A, gag protein: microarray RNA expression level
- YLR227W-B, gag-pol fusion protein: microarray RNA expression level
- TOP3 (YLR234W), DNA topoisomerase 3: microarray RNA expression level
- ARV1 (YLR242C), sterol homeostasis protein ARV1: microarray RNA expression level
- YLR252W: microarray RNA expression level
- YLR256W-A, gag protein: microarray RNA expression level
- VPS63 (YLR261C), Vps63p: microarray RNA expression level
- YPT6 (YLR262C), Rab family GTPase YPT6: microarray RNA expression level
- RPS28B (YLR264W), 40S ribosomal protein eS28 RPS28B: microarray RNA expression level
- NEJ1 (YLR265C), Nej1p: microarray RNA expression level
- CMG1 (YLR271W), Cmg1p: microarray RNA expression level
- PIG1 (YLR273C), protein phosphatase regulator PIG1: microarray RNA expression level
- ECI1 (YLR284C), dodecenoyl-CoA isomerase: microarray RNA expression level
- RPS30A (YLR287C-A), 40S ribosomal protein eS30 RPS30A: microarray RNA expression level
- GSP1 (YLR293C), Ran GTPase GSP1: microarray RNA expression level
- CDA1 (YLR307W), chitin deacetylase CDA1: microarray RNA expression level
- CDA2 (YLR308W), chitin deacetylase CDA2: microarray RNA expression level
- PEX30 (YLR324W), peroxisome biogenesis protein: microarray RNA expression level
- RPL38 (YLR325C), 60S ribosomal protein eL38 RPL38: microarray RNA expression level
- YLR326W, uncharacterized protein: microarray RNA expression level
- TMA10 (YLR327C), Tma10p: microarray RNA expression level
- NMA1 (YLR328W), nicotinamide-nucleotide adenylyltransferase NMA1: microarray RNA expression level
- RPS25B (YLR333C), 40S ribosomal protein eS25 RPS25B: microarray RNA expression level
- YLR334C: microarray RNA expression level
- OPI9 (YLR338W), Dubious open reading frame; unlikely to encode a functional protein, based on available experimental and comparative sequence data; partially overlaps the verified ORF VRP1/YLR337C: microarray RNA expression level
- YLR339C: microarray RNA expression level
